Curated chemical-gene interactions, Comparative Toxicogenomics Database
Organism: Mus musculus

Interactions in context:
- AHR gene mutant form inhibits the reaction [Tetrachlorodibenzodioxin affects the secretion of the compound] (PMID 29452137)
- AHR gene mutant form results in increased abundance of the compound (PMID 32679164)
- AHR gene mutant form results in increased secretion of the compound (PMID 32679164)
- [Taurocholic Acid co-treated with muricholic acid co-treated with the compound] results in increased expression of CXCL1 mRNA (PMID 22098667)
- [Taurocholic Acid co-treated with muricholic acid co-treated with the compound] results in increased expression of CXCL2 mRNA (PMID 22098667)
- FECH protein affects the abundance of the compound (PMID 29906468)
- [Taurocholic Acid co-treated with muricholic acid co-treated with the compound] results in increased expression of ICAM1 mRNA (PMID 22098667)
- IL10 gene mutant form results in increased abundance of the compound (PMID 27580383)
- NR1H4 protein affects the abundance of the compound (PMID 30556042)
- PPARA gene mutant form inhibits the reaction [Gemfibrozil results in increased abundance of the compound] (PMID 24385052)
- PPARA gene mutant form results in increased abundance of the compound (PMID 29175453)
- [PPARA gene mutant form results in increased susceptibility to Clofibrate] which results in increased abundance of the compound (PMID 29175453)
- SLCO1A1 protein affects the abundance of the compound (PMID 21914718)
- SMAD3 protein results in increased abundance of the compound (PMID 23034213)

Effects on cell and tissue processes:
- [Dexamethasone affects bile acid biosynthetic process] which results in increased abundance of the compound, in Ileum (PMID 29222744)
- [Dexamethasone affects bile acid biosynthetic process] which results in increased abundance of the compound, in Liver (PMID 29222744)
- [[Dexamethasone co-treated with Ibuprofen] affects bile acid biosynthetic process] which results in increased abundance of the compound, in Liver (PMID 29222744)
- [Ibuprofen affects bile acid biosynthetic process] which results in increased abundance of the compound, in Ileum (PMID 29222744)
- [[Ibuprofen co-treated with Dexamethasone] affects bile acid biosynthetic process] which results in increased abundance of the compound, in Ileum (PMID 29222744)
- [NR1H4 protein results in decreased bile acid biosynthetic process] which results in decreased abundance of the compound, in Liver (PMID 29968724)
- [1-Naphthylisothiocyanate affects bile acid metabolic process] which results in increased abundance of the compound, in Plasma (PMID 37348807)
- [1-Naphthylisothiocyanate affects bile acid metabolic process] which results in increased abundance of the compound, in Liver (PMID 37348807)
- [2,3,7,8-tetrachlorodibenzofuran results in increased bile acid metabolic process] which results in increased abundance of the compound, in Intestine, Small (PMID 25768209)
- [beta-hexachlorocyclohexane affects bile acid metabolic process] which results in decreased abundance of the compound, in Gallbladder (PMID 28392238)
- [Cadmium affects bile acid metabolic process] which results in increased abundance of the compound, in Intestines (PMID 35934034)
- [Dichlorodiphenyl Dichloroethylene affects bile acid metabolic process] which results in decreased abundance of the compound, in Gallbladder (PMID 28392238)
- [Diclofenac affects bile acid metabolic process] which results in decreased abundance of the compound, in Liver (PMID 38815664)
- [Ethinyl Estradiol affects bile acid metabolic process] which results in increased abundance of the compound, in Plasma (PMID 34058177)
- [[Ethinyl Estradiol co-treated with Metformin] affects bile acid metabolic process] which results in increased abundance of the compound, in Plasma (PMID 34058177)
- [Ibuprofen affects bile acid metabolic process] which results in decreased abundance of the compound, in Liver (PMID 38815664)
- [Indomethacin affects bile acid metabolic process] which results in decreased abundance of the compound, in Liver (PMID 38815664)
- Metformin promotes the reaction [[Ethinyl Estradiol affects bile acid metabolic process] which results in increased abundance of the compound], in Plasma (PMID 34058177)
- [[NR1H4 protein affects the susceptibility to Taurine] which affects bile acid metabolic process] which affects the abundance of the compound, in Liver (PMID 32062620)
- tectorigenin inhibits the reaction [[1-Naphthylisothiocyanate affects bile acid metabolic process] which results in increased abundance of the compound], in Plasma (PMID 37348807)
- tectorigenin inhibits the reaction [[1-Naphthylisothiocyanate affects bile acid metabolic process] which results in increased abundance of the compound], in Liver (PMID 37348807)
- [[Ethinyl Estradiol co-treated with Metformin] results in decreased bile acid secretion] which results in decreased secretion of the compound, in Liver (PMID 34058177)
- [Ethinyl Estradiol results in decreased bile acid secretion] which results in decreased secretion of the compound, in Liver (PMID 34058177)
- [Metformin results in increased bile acid secretion] which results in increased secretion of the compound, in Liver (PMID 34058177)
- [Tetrachlorodibenzodioxin affects bile acid secretion] which affects the secretion of the compound, in Bile (PMID 29452137)
- 1-(2-cyano-3,12-dioxooleana-1,9-dien-28-oyl) imidazole inhibits the reaction [[NFE2L2 gene mutant form affects canalicular bile acid transport] which results in decreased abundance of the compound], in Serum (PMID 32738332)
- [1-(2-cyano-3,12-dioxooleana-1,9-dien-28-oyl) imidazole results in increased canalicular bile acid transport] which results in decreased abundance of the compound, in Liver (PMID 32738332)
- [1-(2-cyano-3,12-dioxooleana-1,9-dien-28-oyl) imidazole results in increased canalicular bile acid transport] which results in increased abundance of the compound, in Bile (PMID 32738332)
- [KEAP1 gene mutant form affects canalicular bile acid transport] which results in decreased abundance of the compound, in Liver (PMID 32738332)
- [KEAP1 gene mutant form affects canalicular bile acid transport] which results in decreased abundance of the compound, in Bile (PMID 32738332)
- [KEAP1 gene mutant form affects canalicular bile acid transport] which results in decreased abundance of the compound, in Serum (PMID 32738332)
- [NFE2L2 gene mutant form affects canalicular bile acid transport] which results in decreased abundance of the compound, in Liver (PMID 32738332)
- [NFE2L2 gene mutant form affects canalicular bile acid transport] which results in decreased abundance of the compound, in Serum (PMID 32738332)
- [NFE2L2 gene mutant form affects canalicular bile acid transport] which results in increased abundance of the compound, in Bile (PMID 32738332)
- [[NFE2L2 gene mutant form affects the susceptibility to 1-(2-cyano-3,12-dioxooleana-1,9-dien-28-oyl) imidazole] which affects canalicular bile acid transport] which results in increased abundance of the compound, in Serum (PMID 32738332)
- [Cadmium affects metabolic process] which results in increased abundance of the compound, in Intestines (PMID 35934034)
- [Anticholesteremic Agents affects regulation of bile acid biosynthetic process] which results in decreased abundance of the compound, in Liver (PMID 28275691)
- [Atorvastatin affects regulation of bile acid metabolic process] which results in decreased abundance of the compound, in Intestine, Small (PMID 25278499)
- [Atorvastatin affects regulation of bile acid metabolic process] which results in decreased abundance of the compound, in Serum (PMID 25278499)
- [Atorvastatin affects regulation of bile acid metabolic process] which results in decreased abundance of the compound, in Liver (PMID 25278499)
- [Atorvastatin affects regulation of bile acid metabolic process] which results in decreased abundance of the compound, in Feces (PMID 25278499)
- [Clofibrate affects regulation of bile acid metabolic process] which results in increased abundance of the compound, in Bile (PMID 29175453)
- [[Dietary Fats co-treated with Streptozocin] results in decreased regulation of bile acid metabolic process] which results in increased abundance of the compound, in Liver (PMID 29382564)
- [[Dietary Fats co-treated with Streptozocin] results in decreased regulation of bile acid metabolic process] which results in increased abundance of the compound, in Ileum (PMID 29382564)
- [Methamphetamine results in decreased regulation of bile acid metabolic process] which results in decreased abundance of the compound, in Cecum (PMID 35688268)
- [Methamphetamine results in decreased regulation of bile acid metabolic process] which results in increased abundance of the compound, in Cecum (PMID 35688268)
- obeticholic acid inhibits the reaction [[Methamphetamine results in decreased regulation of bile acid metabolic process] which results in decreased abundance of the compound], in Cecum (PMID 35688268)
- obeticholic acid promotes the reaction [[Methamphetamine results in decreased regulation of bile acid metabolic process] which results in increased abundance of the compound], in Cecum (PMID 35688268)
- [obeticholic acid results in decreased regulation of bile acid metabolic process] which results in increased abundance of the compound, in Cecum (PMID 35688268)

Compound: tauromuricholic acid (MeSH C037351)
